Left side:
- dibenzothiophene 5,5-dioxide [dibenzothiophene sulfone]: CHEBI:90356; formula C12H8O2S, charge 0; SMILES O=S1(=O)c2ccccc2-c2ccccc21
- FMN-N(5)-peroxide [FMN-N5-peroxide(2−)]: CHEBI:176498; formula C17H21N4O11P, charge -2; SMILES Cc1cc2c(cc1C)N(OO)c1c([nH]c(=O)[nH]c1=O)N2C[C@H](O)[C@H](O)[C@H](O)COP(=O)([O-])[O-]
Right side:
- 2'-hydroxybiphenyl-2-sulfinate: CHEBI:18218; formula C12H9O3S, charge -1; SMILES O=S([O-])c1ccccc1-c1ccccc1O
- FMN-N(5)-oxide [FMN-N5-oxide(3−)]: CHEBI:144890; formula C17H18N4O10P, charge -3; SMILES Cc1cc2c(cc1C)[n+]([O-])c1c(=O)[n-]c(=O)nc-1n2C[C@H](O)[C@H](O)[C@H](O)COP(=O)([O-])[O-]
- 2 x H(+) [hydron]: CHEBI:15378; formula H, charge 1; SMILES [H+]
Reaction SMILES (left to right): O=S1(=O)C2=C(C=CC=C2)C2=C\C=C/C=C\21.CC1=C(C)C=C2C(=C1)N(C[C@H](O)[C@H](O)[C@H](O)COP(=O)([O-])[O-])C1=C(C(=O)NC(=O)N1)N2OO>>O=S([O-])C1=CC=CC=C1C1=CC=CC=C1O.CC1=C(C)C=C2C(=C1)N(C[C@H](O)[C@H](O)[C@H](O)COP(=O)([O-])[O-])C1=NC(=O)[N-]C(=O)/C1=[N+]/2[O-].[H+].[H+]
Status: approved, chemically balanced.

Literature: PMID:28784589, PMID:32066967, PMID:27120486

These participants make up RHEA:19489: dibenzothiophene 5,5-dioxide + FMN-N(5)-peroxide = 2'-hydroxybiphenyl-2-sulfinate + FMN-N(5)-oxide + 2 H(+)
Cross-references: MetaCyc RXN-623
Comment: RHEA:19489 part of RHEA:12312
